2,3-dihydroxybenzoate---[aryl-carrier protein] ligase
KEGG ortholog K02363
Symbol: entE, dhbE, vibE, mxcE
EC: 6.3.2.14, 6.2.1.71

## Reactions catalysed
- 6 ATP + 3 2,3-Dihydroxybenzoate + 3 L-Serine <=> Enterochelin + 6 AMP + 6 Diphosphate (R07644)

## Pathways
- Biosynthesis of siderophore group nonribosomal peptides (map01053)
- Biosynthesis of secondary metabolites (map01110)

## Functional classification
- KEGG Orthology (KO) > Brite Hierarchies > Protein families: metabolism > Polyketide biosynthesis proteins
- Enzymes > 6. Ligases > 6.2  Forming carbon-sulfur bonds > 6.2.1  Acid-thiol ligases > 6.2.1.71  2,3-dihydroxybenzoate---[aryl-carrier protein] ligase
- Enzymes > 6. Ligases > 6.3  Forming carbon-nitrogen bonds > 6.3.2  Acid-D-amino-acid ligases (peptide synthases) > 6.3.2.14  enterobactin synthase
- Polyketide biosynthesis proteins > Nonribosomal peptide synthetase (NRPS) > Iterative NRPS > Enterobactin synthetase
- Polyketide biosynthesis proteins > Nonribosomal peptide synthetase (NRPS) > Iterative NRPS > Bacillibactin synthetase
- Polyketide biosynthesis proteins > Nonribosomal peptide synthetase (NRPS) > Nonlinear NRPS > Vibriobactin synthetase
- Polyketide biosynthesis proteins > Nonribosomal peptide synthetase (NRPS) > Nonlinear NRPS > Myxochelin synthetase
- Polyketide biosynthesis proteins > Nonribosomal peptide synthetase (NRPS) > Nonlinear NRPS > Vanchrobactin synthetase

## Genes in model organisms
- Escherichia coli K-12 MG1655: entE
- Bacillus subtilis subsp. subtilis 168: dhbE

## Cross-references
- COG: COG1021
- GO: 0009366 0008668

## References
- Rowland BM et al. Sequence and genetic organization of a Bacillus subtilis operon encoding 2,3-dihydroxybenzoate biosynthetic enzymes. Gene 178:119-23 (1996) PMID:8921902
- Gehring AM et al. Reconstitution and characterization of the Escherichia coli enterobactin synthetase from EntB, EntE, and EntF. Biochemistry 37:2648-59 (1998) PMID:9485415
